ZNF473 (zinc finger protein 473)
Signalling relations curated in SPIKE. Organism: Homo sapiens.

Member of: U7 snRNP:ZFP100 Complex (complex)
Interacts with: ZNF202 (IP) [PMID 16189514]; SLBP (IP) [PMID 16189514]; TRIM41 (IP) [PMID 16189514]